Pathway figure: Cortex cell type key driver GRNs of learning and memory pathways
Paper: Neuronal and glial networks interact with traumatic brain injury to modulate cognition in ABCD study. Michael Cheng, et al. NPJ Syst Biol Appl. 2026;12(NA). PMC13128933, F4
Text mining of the figure suggests these Homo sapiens genes: SYN2, SYN1, CADPS, THY1, RYR2, NSF, RAB6B, DNM1, GNG3, SERINC1, NDRG4, CFL1, CALM3, ATP1B1, RTN4, SERF2, APLP1, OPALIN, CAP2, GRIA3, SLC24A2, DYNLL2, ARHGAP23, CNP, PFN2, YPEL2, MAL, CLIC4, SV2B, PCLO, KCND2, VAMP2, SYP, APP, CYFIP2, GTF2H5, ERMN, ZNF536, ARPP19, CX3CL1, DOCK10, FA2H, CLSTN1, MOG, TMEFF2, CELF4, PTPRO, NAPB, YWHAG, CAMK2A, STXBP1, HIVEP2, PDE10A, NDUFC1, RAB6A, SLC17A7, SCN2A, SYT11, TMEM234, FRMD5, TTLL7, NDUFS6, MOBP, GRIN2A, PCDH15, MEF2C, GRM7, TCF4, MIF, RGS7BP, CRYAB, MACROD2, GRIA2, MAG, GRB14, UBL5, SNAP25, PLCB1, UQCC2, DCLK1, DMD, YWHAH, ELOB, TMEM256, NRG1, CAMK2N1, KCNIP4, CNTNAP2, LINGO2, ATOX1, TMEM256-PLSCR3, CALM1, FTH1, SLC25A4, YWHAZ, CTNNA2, AUTS2, NRXN1, FTL, ATP2A2, CADM2, RPS15, TSPYL4, PLP1, GRIA4, RIMS1, SCD, FGF12, KCNC2, SELENOW, SLC6A1, YWHAB, ZWINT, OXR1, SV2A, PTPRM, PCDH9, GRIA1, TSPAN2, RORA, ELAVL2, GABRG3, SNCB, PSAP, RPS24, DLGAP2, NDUFV3, DYNLT3, GABRA1, SPOCK2, RBFOX1, NDUFA11, CNTN4, TENM2, DPP10, CELF2, VMP1, BSG, POMP, CACNA1A, KCNMA1, MAPK10, UNC13C, CHL1, OPCML, ATP5PD, ZCRB1, PGK1, NRG3, ANK2, TTC3, SLC2A2, MEGF11, PDGFRA, TMSB4Y, NTM, ATP5MC3, NDUFS8, SARS1, SELENOF, IMPACT, ARHGAP26, KIAA1217, CNTN1, MAPT, PPP2R2B, MAST4, ARHGEF9, RASGRP1, FABP3, ISCU, H3-3A, PNKD, MRPS26, KCTD16, PLEKHH1, MEG3, PCSK2, ENO2, CPLX2, BAIAP2, SLC4A10, ROCK2, BRK1, PTK2, CAMK2B, CHN1, NAV3, GRIN1, SEM1, NCKAP1, HIGD2B, YWHAE, NDRG3, STUB1, LAMTOR2, MRPS33, ROMO1, LUC7L3, DESI1, NRGN, FGFR2, HIGD2A, RALY, NDUFA6, THRA, RASGEF1A, MYCBP2, GABRB3, PLPPR4, ITM2C, PJA2, MAPK1, EDF1, TCEAL9, RBX1, NDUFB3, DLGAP1, CA10, LRFN5, NDUFB10, KCNQ3, PPP1R9A, NEGR1, PPP3CA, KLHL2, GABBR2, PLCL1, NPTN, BASP1, YPEL3, RTN3, SCN8A, FKBP1A, UBE3A, GLP2R, FKBP1C, TSC22D1, SNCA, TRIM2, ARHGAP32, HEPH, GNAQ, OLFM1, PAFAH1B1

Caption: Larger nodes (genes) represent key drivers (KDs) of pathways, and smaller nodes are the key driver neighbors. Node colors correspond to pathways. Node borders correspond to the GWAS p value of the top-mapped SNP. a Anterior cingulate cortex networks. Excitatory and inhibitory neurons contain KDs for the synaptic signaling pathway, while the oligodendrocyte KDs additionally regulate glial cell development. b Prelimbic, infralimbic, orbital cortex networks. Both neuronal cell types drive synaptic signaling, and inhibitory neurons contain a KD for mitochondrial organization. Oligodendrocytes contain MOG as the single KD for glial cell development. c Frontal pole, secondary motor cortex networks. Only excitatory neurons contain KDs for both synaptic signaling and mitochondrial organization, and MOG remains a KD for glial cell development
